Regulog: RutR - Oceanospirillales/Alteromonadales
Species: Oceanospirillales/Alteromonadales
Database: RegPrecise 3
Biological process: Pyrimidine utilization
Effector: Uracil
Regulator family: TetR
Regulator type: Transcription factor
Regulation mode: repressor
Genomes: Oceanobacter sp. RED65 (11 genes); Marinobacter sp. ELB17 (5 genes); Chromohalobacter salexigens DSM 3043 (4 genes); Reinekea sp. MED297 (11 genes); Hahella chejuensis KCTC 2396 (21 genes); Teredinibacter turnerae T7901 (11 genes); Marinomonas sp. MWYL1 (14 genes); Cellvibrio japonicus Ueda107 (14 genes)
Most common sites: TCCTGATCAGATAGTCAATT, TTTTAACCCTCTGGTCAGGT, AACTGACCATATGGACAGAA, AGCTGACTAATTGGTCAGAT, TGCTGACTTAGTGGTCAAGT, ACTAGACTATTTGGTCAGGT

Regulated gene orthologs, most conserved first:
- xdhA (Xanthine dehydrogenase, iron-sulfur cluster and FAD-binding subunit A (1.17.1.4)): 8 of 8 genomes (RED65_04290, MELB17_16808, Csal_1789, MED297_08316, HCH_01099, TERTU_2067, Mmwyl1_2699, CJA_0546)
- xdhB (Xanthine dehydrogenase, molybdenum binding subunit (EC 1.17.1.4)): 8 of 8 genomes (RED65_04295, MELB17_16813, Csal_1788, MED297_08321, HCH_01098, TERTU_2066, Mmwyl1_2698, CJA_0547)
- xdhC (XdhC protein (assists in molybdopterin insertion into xanthine dehydrogenase)): 8 of 8 genomes (RED65_04300, MELB17_16818, Csal_1787, MED297_08326, HCH_01097, TERTU_2065, Mmwyl1_2697, CJA_0548)
- guaD (Guanine deaminase (EC 3.5.4.3)): 7 of 8 genomes (RED65_04325, MELB17_16798, MED297_06818, HCH_01091, TERTU_2062, Mmwyl1_1677, CJA_0551)
- pucL (Uricase (EC 1.7.3.3)): 5 of 8 genomes (RED65_04310, MED297_08336, HCH_01094, TERTU_2064, CJA_0549)
- pucM (Hydroxyisourate hydrolase (EC 3.5.2.17)): 5 of 8 genomes (RED65_04315, MED297_08341, HCH_01093, TERTU_2063, CJA_0550)
- COG3748 (Predicted inner membrane protein): 5 of 8 genomes (RED65_04330, MED297_08346, HCH_01090, TERTU_2061, CJA_0552)
- rutR (Transcriptional regulator RutR of pyrimidine catabolism, TetR family): 5 of 8 genomes (MELB17_16803, Csal_1790, HCH_01108, TERTU_2069, CJA_0541)
- ppuA (Predicted ABC transporter, ATP-binding protein): 4 of 8 genomes (MED297_21307, HCH_01101, Mmwyl1_0633, CJA_0545)
- ppuC (Predicted ABC transporter, permease protein): 4 of 8 genomes (MED297_21302, HCH_01102, Mmwyl1_0634, CJA_0544)
- ppuD (Predicted ABC transporter, inner membrane protein precursor): 4 of 8 genomes (MED297_21297, HCH_01103, Mmwyl1_0635, CJA_0543)
- add (Adenosine deaminase (EC 3.5.4.4)): 3 of 8 genomes (RED65_11380, HCH_01503, Mmwyl1_1922)
- ppuB (Predicted ABC transporter, substrate-binding protein precursor): 3 of 8 genomes (HCH_01105, Mmwyl1_0632, CJA_0542)
- ssnA (Predicted chlorohydrolase/aminohydrolase): 3 of 8 genomes (HCH_01106, TERTU_2070, CJA_0540)
- pbuT (Xanthine/uracil permease): 2 of 8 genomes (RED65_12897, Mmwyl1_1566)
- allC (Allantoicase (EC 3.5.3.4)): 2 of 8 genomes (RED65_04305, HCH_01095)
- allA (Ureidoglycolate hydrolase (EC 3.5.3.19)): 2 of 8 genomes (RED65_04320, HCH_01092)
- allB (Allantoinase (EC 3.5.2.5)): 2 of 8 genomes (MED297_08331, HCH_01096)
- nupP (Predicted purine nucleoside permease): 2 of 8 genomes (TERTU_2071, CJA_0583)
- hpt (Hypoxanthine-guanine phosphoribosyltransferase (EC 2.4.2.8)): 1 of 8 genomes (TERTU_2072)
